# GPSM3
Organism: Homo sapiens
Identifier: Q9Y4H4
Protein name: G protein-signaling modulator 3

Regulation collected from pathway and interaction resources:
FGFR3 (Fibroblast growth factor receptor 3) acts on GPSM3 [HPRD, PhosphoPoint, SPIKE; PMID 14667819, 17145710]
GSK3A (Glycogen synthase kinase-3 alpha) inhibits GPSM3 [PhosphoSite, SIGNOR, iPTMnet; PMID 22843681]
Phosphorylation at Ser35 by GSK3A [PhosphoSite, SIGNOR; PMID 22843681]
Binding partners, no direction known: GNAI3 [HuRI, IntAct; PMID 25416956, 32296183]; STAT1 [KEGG]; YWHAZ [HINT, HuRI, IntAct; PMID 33961781, 32296183]

Intercellular roles and location: intracellular
NetPath pathways: Thymic stromal lymphopoietin (TSLP)